A KEGG ortholog group

Functional classification:
- KEGG Orthology (KO) > Brite Hierarchies > Protein families: metabolism > Peptidases and inhibitors
- KEGG Orthology (KO) > Brite Hierarchies > Protein families: metabolism > Peptidoglycan biosynthesis and degradation proteins
- Enzymes > 3. Hydrolases > 3.4  Acting on peptide bonds (peptidases) > 3.4.24  Metalloendopeptidases > 3.4.24.75  this ortholog
- Peptidases and inhibitors > Metallo peptidases > Family M23
- Peptidoglycan biosynthesis and degradation proteins > Peptidoglycan biosynthesis and degradation > Endopeptidase

Name of this ortholog: lysostaphin
KEGG ortholog K08259
Symbol: lytM
EC: 3.4.24.75

References:
- Recsei PA et al. Cloning, sequence, and expression of the lysostaphin gene from Staphylococcus simulans. Proc Natl Acad Sci U S A 84:1127-31 (1987) PMID:3547405
- Ramadurai L et al. Characterization of a chromosomally encoded glycylglycine endopeptidase of Staphylococcus aureus. Microbiology 145 ( Pt 4):801-8 (1999) doi:10.1099/13500872-145-4-801
